Pathway: NAD(+) biosynthesis
Organism: Rhizobium meliloti (strain 1021) (Ensifer meliloti) (Sinorhizobium meliloti)

Class: Cofactor biosynthesis

Sub-pathway: iminoaspartate from L-aspartate (oxidase route)
Step 1 of 1: L-aspartate oxidase, gene nadB (R01095), UniProt Q92R32, EC 1.4.3.16
  L-aspartate + O2 => iminosuccinate + H2O2 [RHEA:25876]
  Cofactors: FAD
  Location: Cytoplasm
  Function: Catalyzes the oxidation of L-aspartate to iminoaspartate, the first step in the de novo biosynthesis of NAD(+).
  Evidence for the pathway: by similarity

Sub-pathway: nicotinate D-ribonucleotide from nicotinate
Step 1 of 1: Nicotinate phosphoribosyltransferase, gene pncB (R00580), UniProt Q92S49, EC 6.3.4.21
  5-phospho-alpha-D-ribose 1-diphosphate + nicotinate + ATP + H2O = nicotinate beta-D-ribonucleotide + ADP + phosphate + diphosphate [RHEA:36163]
  Function: Catalyzes the synthesis of beta-nicotinate D-ribonucleotide from nicotinate and 5-phospho-D-ribose 1-phosphate at the expense of ATP.
  Evidence for the pathway: by sequence model

Sub-pathway: deamido-NAD(+) from nicotinate D-ribonucleotide
Step 1 of 1: Probable nicotinate-nucleotide adenylyltransferase, gene nadD (R03162), UniProt Q92LB1, EC 2.7.7.18
  nicotinate beta-D-ribonucleotide + ATP + H(+) = deamido-NAD(+) + diphosphate [RHEA:22860]
  Evidence for the pathway: by sequence model

Sub-pathway: NAD(+) from deamido-NAD(+) (ammonia route)
Step 1 of 1: NH(3)-dependent NAD(+) synthetase, gene nadE (RB1357), UniProt Q92TY6, EC 6.3.1.5
  deamido-NAD(+) + NH4(+) + ATP = AMP + diphosphate + NAD(+) + H(+) [RHEA:21188]
  Evidence for the pathway: by sequence model

Sub-pathway: quinolinate from iminoaspartate
Step 1 of 1: Quinolinate synthase, gene nadA (R01094), UniProt Q92R33, EC 2.5.1.72
  iminosuccinate + dihydroxyacetone phosphate => quinolinate + phosphate + 2 H2O + H(+) [RHEA:25888]
  Cofactors: [4Fe-4S] cluster
  Location: Cytoplasm
  Evidence for the pathway: by sequence model
